A human signalling or metabolic network element (an asterisk marks a variant)

Definition:
(CNTN1,NFASC,L1CAM,NRCAM,PTPRZ1) == CNTN1+CNTNAP1 -> (EPB41L3+SPTAN1+SPTBN2)

Steps:
1) (CNTN1,NFASC,L1CAM,NRCAM,PTPRZ1) forms a complex with CNTN1+CNTNAP1.
2) CNTN1+CNTNAP1 activates (EPB41L3+SPTAN1+SPTBN2).

Genes:
* CNTN1; contactin 1 (GeneID 1272)
* NFASC; neurofascin (GeneID 23114)
* L1CAM; L1 cell adhesion molecule (GeneID 3897)
* NRCAM; neuronal cell adhesion molecule (GeneID 4897)
* PTPRZ1; protein tyrosine phosphatase receptor type Z1 (GeneID 5803)
* CNTNAP1; contactin associated protein 1 (GeneID 8506)
* EPB41L3; erythrocyte membrane protein band 4.1 like 3 (GeneID 23136)
* SPTAN1; spectrin alpha, non-erythrocytic 1 (GeneID 6709)
* SPTBN2; spectrin beta, non-erythrocytic 2 (GeneID 6712)

This network is CNTN1 interactions.
KEGG network element N01936, Homo sapiens
Type: Reference

Network maps:
* IgSF CAM signaling (nt06546)

Pathways:
* IGSF CAM signaling (hsa04517)

References:
* Kalafatakis I et al. Implication of Contactins in Demyelinating Pathologies. Life (Basel) 11:life11010051 (2021) doi:10.3390/life11010051
* Gennarini G et al. The role of Gpi-anchored axonal glycoproteins in neural development and neurological disorders. Mol Cell Neurosci 81:49-63 (2017) doi:10.1016/j.mcn.2016.11.006
* Gao Y et al. Impact of Neurofascin on Chronic Inflammatory Demyelinating Polyneuropathy via Changing the Node of Ranvier Function: A Review. Front Mol Neurosci 14:779385 (2021) doi:10.3389/fnmol.2021.779385
